L-proline biosynthesis
Source: HumanCyc, through Pathway Commons. Organism: Homo sapiens.
The pairs below are inferred automatically from reactions and complexes. Any citations are for those, not for the pair itself.

Network:
(S)-1-pyrroline-5-carboxylate is consumed under control of PYCR1 [PMID 1730675, 9514741, 16600630, 16730026, 19648921, 23024808 and 1 more]; PYCR2 [PMID 2722838, 9514741, 16730026, 19648921, 23024808, 25865492]; PYCR3 [PMID 2722838, 23024808].
Each of L-glutamate(1-), L-gamma-glutamyl phosphate(2-) is consumed under control of ALDH18A1 [PMID 10037775, 11092761].
(S)-1-pyrroline-5-carboxylate is used to produce L-glutamic 5-semialdehyde zwitterion; L-proline zwitterion [PMID 2722838, 9514741, 16730026, 19648921, 23024808, 25865492].
L-glutamate(1-) is used to produce L-gamma-glutamyl phosphate(2-) [PMID 10037775].
L-glutamic 5-semialdehyde zwitterion is used to produce (S)-1-pyrroline-5-carboxylate.
L-gamma-glutamyl phosphate(2-) is used to produce L-glutamic 5-semialdehyde zwitterion.
ALDH18A1 controls production of L-gamma-glutamyl phosphate(2-), L-glutamic 5-semialdehyde zwitterion [PMID 10037775, 11092761].
PYCR1 controls production of L-proline zwitterion [PMID 1730675, 9514741, 16600630, 16730026, 19648921, 23024808 and 1 more].
PYCR2 controls production of L-proline zwitterion [PMID 2722838, 9514741, 16730026, 19648921, 23024808, 25865492].
PYCR3 controls production of L-proline zwitterion [PMID 2722838, 23024808].

Genes (4): ALDH18A1, PYCR1, PYCR2, PYCR3
Small molecules (5): (S)-1-pyrroline-5-carboxylate; L-gamma-glutamyl phosphate(2-); L-glutamate(1-); L-glutamic 5-semialdehyde zwitterion; L-proline zwitterion